ABCB1 (Protein transport protein Sec16A, SEC16A, UniProt O15027)

Organism: Homo sapiens

Function
Defines endoplasmic reticulum exit sites (ERES) and is required for secretory cargo traffic from the endoplasmic reticulum to the Golgi apparatus. SAR1A-GTP-dependent assembly of SEC16A on the ER membrane forms an organized scaffold defining an ERES. Required for normal transitional endoplasmic reticulum (tER) organization